MNXR133515: reaction in the MetaNetX namespace

Reaction: 3-bromo-2E-acrylic acid (MNXM101812) + H2O (WATER) = 3-oxopropanoate (MNXM1368841) + 2 H(+) (MNXM1) + bromide (MNXM740736)
Mass and charge balanced.
Compounds:
- 3-bromo-2E-acrylic acid (MNXM101812; chebi:195735), C3H3BrO2, charge 0, SMILES O=C(O)/C=C/Br
- H2O (WATER; mnx:WATER), H2O, charge 0, SMILES [H]O[H]
- 3-oxopropanoate (MNXM1368841; chebi:33190), C3H3O3, charge -1, SMILES O=CCC(=O)[O-]
- H(+) (MNXM1; mnx:PROTON), H, charge 1, SMILES [H+]
- bromide (MNXM740736; chebi:15858), Br, charge -1, SMILES [Br-]
EC numbers: 3.8.1

The same reaction in each source database:
- SABIO-RK 7843: H2O + cis-3-Bromoacrylic acid = 3-Oxopropanoate + Hydrobromic acid
